Reaction: CREC-CPLX + PHOSPHO-PHOB = PHOB-MONOMER + PHOSPHO-CREC
Not balanced or not checked.
Compounds:
- CREC-CPLX (MNXM507201; seedM:cpd29186)
- PHOSPHO-PHOB (MNXM680540; seedM:cpd29514)
- PHOB-MONOMER (MNXM589170; seedM:cpd29479)
- PHOSPHO-CREC (MNXM680523; seedM:cpd29499)

The same reaction in each source database:
- ModelSEED: PHOB-MONOMER + PHOSPHO-CREC = CREC-CPLX + PHOSPHO-PHOB

Names: PHOBCREC-RXN.c

Source identifiers: ModelSEED rxn28062
MetaNetX MNXR178182
